TBX1: pathway-derived functional interactions
Reactome functional interaction network. Organism: Homo sapiens.

- TBX1 is acted on by [expression control] CTBP2, CTCF, RAD21, SUZ12, ZNF263.
- TBX1 is functionally linked, without direction, to [same reaction] CTNNB1, GATA4, LEF1.